Pathway figure: Models for REV3-dependent synthesis at difficult-to-replicate regions in the genome
Paper: DNA polymerase ζ in DNA replication and repair. Sara K Martin, et al. Nucleic Acids Res. 2019 Sep 19;47(16):8348-8361. PMC6895278, F4
Possible Homo sapiens genes, matched automatically to the figure's text: PCNA, RAD52, RAD51

Caption: Models for REV3-dependent synthesis at difficult-to-replicate regions in the genome. (A) Model, after Northam et al., for the role of pol ζ and Rev1p synthesizing non-B DNA (). Hairpin structures in DNA can stall replicative polymerases. Ubiquitinated PCNA then recruits Rev1p. Rev1p first acts enzymatically and inserts a dCTP near the base of the hairpin, after which it serves to recruit pol ζ. Pol ζ then initiates synthesis on the opposing strand followed by repriming near the original site of the hairpin, copying from this mismatched sequence. Alternatively, hairpin structures can be bypassed by template switching. (B) Model for pol ζ bypass of incorporated ribonucleotides proposed by Lazzaro et al. (). Incorporated ribonucleotides can be repaired by ribonucleotide excision repair or a Top1-dependent pathway. When incorporated ribonucleotides remain in the DNA during replication they have the potential to stall a replication fork. In yeast, pol ζ may bypass incorporated ribonucleotides. (C) Model for pol ζ replicating interstitial telomeric sequences (ITS), after Moore et al. (). Telomeric proteins, at (ITS), may result in stalling of the replication fork. REV3 is proposed to fill a gap caused by cleavage of the fork by the MRX endonuclease complex (Mre11p/Rad50p/Xrs2p) followed by end resection. Alternatively, cells can deal with ITS through homology dependent repair mechanisms (dependent on RAD51 or RAD52).
